SBML model, repository matthiaskoenig/sbmlutils: iaf200x50.ode

XPP model
This model was converted from XPP ode format to SBML using sbmlutils-0.1.5a6.
# 200 e and 50 I integrate & fire # random applied current, random conductances # # prevent tables from being recomputed each time params change @ autoeval=0 table wee % 40000 0 39999 ran(1)/100 table wei % 10000 0 9999 ran(1)/100 table wie % 10000 0 9999 ran(1)/25 table wii % 2500 0 2499 ran(1)/25 # multiply by the synapses special see=mmult(200,200,wee,se0) special sei=mmult(200,50,wei,se0) special sie=mmult(50,200,wie,si0) special sii=mmult(50,50,wii,si0) # random currents table r_e % 200 0 199 ran(1)-.5 table r_i % 50 0 49 ran(1)-.5 # parameters par tau_e=20,tau_i=20,ele=-65,eli=-65 par vte=-50,vti=-50 par ver=-60,vir=-70 par taue=4,taui=10 # ODEs ve[0..199]'=(-(ve[j]-ele) + ie0+ie1*r_e([j])-gee*see([j])*(ve[j]-eex)-gie*sie([j])*(ve[j]-ein))/tau_e vi[0..49]'=(-(vi[j]-eli) + ii0+ii1*r_i([j])-gei*sei([j])*(vi[j]-eex)-gii*sii([j])*(ve[j]-ein))/tau_i se[0..199]'=-se[j]/taue si[0..49]'=-si[j]/taui # each time votlage crosses threshold, reset and set synapse to 1 global 1 ve[0..199]-vte {se[j]=1;ve[j]=ver} global 1 vi[0..49]-vti {si[j]=1;vi[j]=vir} # more parameters par ie0=10,ie1=.5 par ii0=10,ii1=.5 par gee=.02,gie=.05,gii=.02,gei=.02 par eex=0,ein=-75 # initial data init ve[0..199]=-65 init vi[0..49]=-65 # numerical stuff @ total=200,meth=euler,nout=10,dt=.01 done
This file has been produced by sbmlutils.
Copyright © 2017 Matthias Koenig
Redistribution and use of any part of this model, with or without modification, are permitted provided that the following conditions are met:
Redistributions of this SBML file must retain the above copyright notice, this list of conditions and the following disclaimer.
Redistributions in a different form must reproduce the above copyright notice, this list of conditions and the following disclaimer in the documentation and/or other materials provided with the distribution.


Rules and equations
- t = time

Functions
- max(x, y) = {x if x > y; otherwise y}
- min(x, y) = {x if x < y; otherwise y}
- heav(x) = {0 if x < 0; 0.5 if x = 0; 1 if x > 0}
- mod(x, y) = {x - y * ceiling(x / y) if x < 0 xor y < 0; otherwise x - y * floor(x / y)}

Parameters
tau_e = 20; tau_i = 20; ele = -65; eli = -65; vte = -50; vti = -50; ver = -60; vir = -70; taue = 4; taui = 10; ie0 = 10; ie1 = 0.5
ii0 = 10; ii1 = 0.5; gee = 0.02; gie = 0.05; gii = 0.02; gei = 0.02; eex = 0; ein = -75;  = -65;  = -65;  = 0;  = 0
 = 0;  = 0